ABC-type molybdate transporter
Rhea reaction RHEA:22020

Enzyme classification: EC 7.3.2.5, ABC-type molybdate transporter
Equation: molybdate(out) + ATP + H2O = molybdate(in) + ADP + phosphate + H(+)
Left side:
- molybdate (outside): CHEBI:36264; formula MoO4, charge -2; SMILES O=[Mo](=O)([O-])[O-]
- ATP [ATP(4−)]: CHEBI:30616; formula C10H12N5O13P3, charge -4; SMILES Nc1ncnc2c1ncn2[C@@H]1O[C@H](COP(=O)([O-])OP(=O)([O-])OP(=O)([O-])[O-])[C@@H](O)[C@H]1O
- H2O [water]: CHEBI:15377; formula H2O, charge 0; SMILES O
Right side:
- molybdate (inside): CHEBI:36264; formula MoO4, charge -2; SMILES O=[Mo](=O)([O-])[O-]
- ADP [ADP(3−)]: CHEBI:456216; formula C10H12N5O10P2, charge -3; SMILES Nc1ncnc2c1ncn2[C@@H]1O[C@H](COP(=O)([O-])OP(=O)([O-])[O-])[C@@H](O)[C@H]1O
- phosphate [hydrogenphosphate]: CHEBI:43474; formula HO4P, charge -2; SMILES O=P([O-])([O-])O
- H(+) [hydron]: CHEBI:15378; formula H, charge 1; SMILES [H+]
Reaction SMILES (left to right): O=[Mo](=O)([O-])[O-].NC1=NC=NC2=C1N=CN2[C@@H]1O[C@H](COP(=O)([O-])OP(=O)([O-])OP(=O)([O-])[O-])[C@@H](O)[C@H]1O.[H]O[H]>>O=[Mo](=O)([O-])[O-].NC1=NC=NC2=C1N=CN2[C@@H]1O[C@H](COP(=O)([O-])OP(=O)([O-])[O-])[C@@H](O)[C@H]1O.O=P([O-])([O-])O.[H+]
Status: approved, transport across a membrane, chemically balanced.
Gene Ontology function: GO:0015412 ABC-type molybdate transporter activity
Cross-references: EcoCyc ABC-19-RXN; MetaCyc ABC-19-RXN

Enzymes curated in Swiss-Prot (75 proteins, 72 organisms):
- Agrobacterium fabrum (strain C58 / ATCC 33970) (Agrobacterium tumefaciens (strain C58)): modC, Molybdenum import ATP-binding protein ModC (Q8UCD5; by sequence model)
- Albidiferax ferrireducens (strain ATCC BAA-621 / DSM 15236 / T118) (Rhodoferax ferrireducens): modC, Molybdenum import ATP-binding protein ModC (Q21UI2; by sequence model)
- Alcanivorax borkumensis (strain ATCC 700651 / DSM 11573 / NCIMB 13689 / SK2): modC, Molybdenum import ATP-binding protein ModC (Q0VQ44; by sequence model)
- Aliivibrio fischeri (strain ATCC 700601 / ES114) (Vibrio fischeri): modC, Molybdenum import ATP-binding protein ModC (Q5E0T4; by sequence model)
- Aromatoleum aromaticum (strain DSM 19018 / LMG 30748 / EbN1) (Azoarcus sp. (strain EbN1)): modC, Molybdenum import ATP-binding protein ModC (Q5P4W2; by sequence model)
- Azotobacter vinelandii: modC, Molybdenum import ATP-binding protein ModC (P37732; curator inference); modC, Molybdenum import ATP-binding protein ModC (Q44538; by sequence model)
- Bordetella bronchiseptica (strain ATCC BAA-588 / NCTC 13252 / RB50) (Alcaligenes bronchisepticus): modC, Molybdenum import ATP-binding protein ModC (Q7WP62; by sequence model)
- Bordetella parapertussis (strain 12822 / ATCC BAA-587 / NCTC 13253): modC, Molybdenum import ATP-binding protein ModC (Q7W1F4; by sequence model)
- Bordetella pertussis (strain Tohama I / ATCC BAA-589 / NCTC 13251): modC, Molybdenum import ATP-binding protein ModC (Q7VUJ5; by sequence model)
- Bradyrhizobium diazoefficiens (strain JCM 10833 / BCRC 13528 / IAM 13628 / NBRC 14792 / USDA 110): modC2, Molybdenum import ATP-binding protein ModC 2 (Q89EW7; by sequence model); modC1, Molybdenum import ATP-binding protein ModC 1 (Q89TQ9; by sequence model)
- Brucella abortus (strain 2308): modC, Molybdenum import ATP-binding protein ModC (Q2YIN5; by sequence model)
- Brucella abortus biovar 1 (strain 9-941): modC, Molybdenum import ATP-binding protein ModC (Q579Z3; by sequence model)
- Brucella melitensis biotype 1 (strain ATCC 23456 / CCUG 17765 / NCTC 10094 / 16M): modC, Molybdenum import ATP-binding protein ModC (Q8YE15; by sequence model)
- Brucella suis biovar 1 (strain 1330): modC, Molybdenum import ATP-binding protein ModC (Q8FXI7; by sequence model)
- Dechloromonas aromatica (strain RCB): modC, Molybdenum import ATP-binding protein ModC (Q47CB7; by sequence model)
- Escherichia coli (strain K12): modC, Molybdenum import ATP-binding protein ModC (P09833; by sequence model)
- Escherichia coli (strain UTI89 / UPEC): modC, Molybdenum import ATP-binding protein ModC (Q1REG5; by sequence model)
- Escherichia coli O157:H7: modC, Molybdenum import ATP-binding protein ModC (Q8X4V7; by sequence model)
- Escherichia coli O6:H1 (strain CFT073 / ATCC 700928 / UPEC): modC, Molybdenum import ATP-binding protein ModC (Q8FJR4; by sequence model)
- Escherichia coli O6:K15:H31 (strain 536 / UPEC): modC, Molybdenum import ATP-binding protein ModC (Q0TJT5; by sequence model)
- Granulibacter bethesdensis (strain ATCC BAA-1260 / CGDNIH1): modC, Molybdenum import ATP-binding protein ModC (Q0BQ80; by sequence model)
- Haemophilus ducreyi (strain 35000HP / ATCC 700724): modC, Molybdenum import ATP-binding protein ModC (Q7VKP7; by sequence model)
- Haemophilus influenzae (strain 86-028NP): modC, Molybdenum import ATP-binding protein ModC (Q4QJQ0; by sequence model)
- Haemophilus influenzae (strain ATCC 51907 / DSM 11121 / KW20 / Rd): modC, Molybdenum import ATP-binding protein ModC (P45321; by sequence model); molC, Molybdate import ATP-binding protein MolC (Q57399; curator inference; PMID:24722984)
- Hahella chejuensis (strain KCTC 2396): modC, Molybdenum import ATP-binding protein ModC (Q2SJB5; by sequence model)
- Mannheimia succiniciproducens (strain KCTC 0769BP / MBEL55E): modC, Molybdenum import ATP-binding protein ModC (Q65SW3; by sequence model)
- Mesorhizobium japonicum (strain LMG 29417 / CECT 9101 / MAFF 303099) (Mesorhizobium loti (strain MAFF 303099)): modC, Molybdenum import ATP-binding protein ModC (Q98KI3; by sequence model)
- Methylococcus capsulatus (strain ATCC 33009 / NCIMB 11132 / Bath): modC, Molybdenum import ATP-binding protein ModC (Q608V9; by sequence model)
- Mycobacterium tuberculosis (strain ATCC 25618 / H37Rv): modC, Molybdenum import ATP-binding protein ModC (P9WQL3; by sequence model)
- Mycobacterium tuberculosis (strain CDC 1551 / Oshkosh): modC, Molybdenum import ATP-binding protein ModC (P9WQL2; by sequence model)
- Paramagnetospirillum magneticum (strain ATCC 700264 / AMB-1) (Magnetospirillum magneticum): modC, Molybdenum import ATP-binding protein ModC (Q2W1R8; by sequence model)
- Pasteurella multocida (strain Pm70): modC, Molybdenum import ATP-binding protein ModC (Q9CMS0; by sequence model)
- Pectobacterium atrosepticum (strain SCRI 1043 / ATCC BAA-672) (Erwinia carotovora subsp. atroseptica): modC, Molybdenum import ATP-binding protein ModC (Q6D7D0; by sequence model)
- Photobacterium profundum (strain SS9): modC, Molybdenum import ATP-binding protein ModC (Q6LHL2; by sequence model)
- Photorhabdus laumondii subsp. laumondii (strain DSM 15139 / CIP 105565 / TT01) (Photorhabdus luminescens subsp. laumondii): modC, Molybdenum import ATP-binding protein ModC (Q7N6R3; by sequence model)
- Pseudomonas aeruginosa (strain ATCC 15692 / DSM 22644 / CIP 104116 / JCM 14847 / LMG 12228 / 1C / PRS 101 / PAO1): modC, Molybdenum import ATP-binding protein ModC (Q9I2N4; by sequence model)
- Pseudomonas fluorescens (strain ATCC BAA-477 / NRRL B-23932 / Pf-5): modC, Molybdenum import ATP-binding protein ModC (Q4KB64; by sequence model)
- Pseudomonas fluorescens (strain Pf0-1): modC, Molybdenum import ATP-binding protein ModC (Q3KC21; by sequence model)
- Pseudomonas putida (strain ATCC 47054 / DSM 6125 / CFBP 8728 / NCIMB 11950 / KT2440): modC, Molybdenum import ATP-binding protein ModC (Q88G95; by sequence model)
- Pseudomonas savastanoi pv. phaseolicola (strain 1448A / Race 6) (Pseudomonas syringae pv. phaseolicola (strain 1448A / Race 6)): modC, Molybdenum import ATP-binding protein ModC (Q48J29; by sequence model)
- Pseudomonas syringae pv. syringae (strain B728a): modC, Molybdenum import ATP-binding protein ModC (Q4ZSS5; by sequence model)
- Pseudomonas syringae pv. tomato (strain ATCC BAA-871 / DC3000): modC, Molybdenum import ATP-binding protein ModC (Q881C1; by sequence model)
- Rhizobium etli (strain ATCC 51251 / DSM 11541 / JCM 21823 / NBRC 15573 / CFN 42): modC, Molybdenum import ATP-binding protein ModC (Q2K2X0; by sequence model)
- Rhizobium johnstonii (strain DSM 114642 / LMG 32736 / 3841) (Rhizobium leguminosarum bv. viciae): modC, Molybdenum import ATP-binding protein ModC (Q1MA70; by sequence model)
- Rhizobium meliloti (strain 1021) (Ensifer meliloti) (Sinorhizobium meliloti): modC, Molybdenum import ATP-binding protein ModC (Q92LU2; by sequence model)
- Rhodobacter capsulatus (Rhodopseudomonas capsulata): modC, Molybdenum import ATP-binding protein ModC (Q08381; by sequence model)
- Rhodopseudomonas palustris (strain ATCC BAA-98 / CGA009): modC, Molybdenum import ATP-binding protein ModC (Q6N0P7; by sequence model)
- Rhodopseudomonas palustris (strain BisB18): modC, Molybdenum import ATP-binding protein ModC (Q21BF6; by sequence model)
- Rhodopseudomonas palustris (strain BisB5): modC, Molybdenum import ATP-binding protein ModC (Q13CI6; by sequence model)
- Rhodopseudomonas palustris (strain HaA2): modC, Molybdenum import ATP-binding protein ModC (Q2J1U0; by sequence model)
- Rhodospirillum rubrum (strain ATCC 11170 / ATH 1.1.1 / DSM 467 / LMG 4362 / NCIMB 8255 / S1): modC, Molybdenum import ATP-binding protein ModC (Q2RWI9; by sequence model)
- Saccharophagus degradans (strain 2-40 / ATCC 43961 / DSM 17024): modC, Molybdenum import ATP-binding protein ModC (Q21GS5; by sequence model)
- Salmonella choleraesuis (strain SC-B67): modC, Molybdenum import ATP-binding protein ModC (Q57RH4; by sequence model)
- Salmonella paratyphi A (strain ATCC 9150 / SARB42): modC, Molybdenum import ATP-binding protein ModC (Q5PG54; by sequence model)
- Salmonella typhi: modC, Molybdenum import ATP-binding protein ModC (Q8Z8A4; by sequence model)
- Salmonella typhimurium (strain LT2 / SGSC1412 / ATCC 700720): modC, Molybdenum import ATP-binding protein ModC (Q8ZQR6; by sequence model)
- Shewanella oneidensis (strain ATCC 700550 / JCM 31522 / CIP 106686 / LMG 19005 / NCIMB 14063 / MR-1): modC, Molybdenum import ATP-binding protein ModC (Q8EAN3; by sequence model)
- Shewanella sp. (strain MR-4): modC, Molybdenum import ATP-binding protein ModC (Q0HFA0; by sequence model)
- Shewanella sp. (strain MR-7): modC, Molybdenum import ATP-binding protein ModC (Q0HYN8; by sequence model)
- Shigella boydii serotype 4 (strain Sb227): modC, Molybdenum import ATP-binding protein ModC (Q324F4; by sequence model)
- Shigella dysenteriae serotype 1 (strain Sd197): modC, Molybdenum import ATP-binding protein ModC (Q32IG0; by sequence model)
- Shigella flexneri: modC, Molybdenum import ATP-binding protein ModC (P59738; by sequence model)
- Shigella sonnei (strain Ss046): modC, Molybdenum import ATP-binding protein ModC (Q3Z445; by sequence model)
- Thiobacillus denitrificans (strain ATCC 25259 / T1): modC, Molybdenum import ATP-binding protein ModC (Q3SJC6; by sequence model)
- Vibrio cholerae serotype O1 (strain ATCC 39315 / El Tor Inaba N16961): modC, Molybdenum import ATP-binding protein ModC (Q9KLL9; by sequence model)
- Vibrio parahaemolyticus serotype O3:K6 (strain RIMD 2210633): modC, Molybdenum import ATP-binding protein ModC (Q87HN4; by sequence model)
- Vibrio vulnificus (strain CMCP6): modC, Molybdenum import ATP-binding protein ModC (Q8D740; by sequence model)
- Vibrio vulnificus (strain YJ016): modC, Molybdenum import ATP-binding protein ModC (Q7ME63; by sequence model)
- Yersinia pestis: modC, Molybdenum import ATP-binding protein ModC (Q8ZGX6; by sequence model)
- Yersinia pestis bv. Antiqua (strain Antiqua): modC, Molybdenum import ATP-binding protein ModC (Q1C951; by sequence model)
- Yersinia pestis bv. Antiqua (strain Nepal516): modC, Molybdenum import ATP-binding protein ModC (Q1CFP9; by sequence model)
- Yersinia pseudotuberculosis serotype I (strain IP32953): modC, Molybdenum import ATP-binding protein ModC (Q66D71; by sequence model)

Literature: PMID:9325422, PMID:11421278
